Transport, extracellular in an organism that the file does not name
Subsystem of Published model iCR744, a genome-scale metabolic model of an organism that the file does not name. It holds 8 reactions and 3 genes.
The model file names no subsystems; reactions are grouped by the subsystem or pathway that their identifiers have in BiGG, VMH, KEGG or MetaCyc, so a group may be only a fragment of its pathway.

1. Citrate transport via succinate antiport (CITt7)
   cit [extracellular] + succ [cytoplasm] → cit [cytoplasm] + succ [extracellular]
   Genes: Rfer_2412

2. glycolate transport via proton symport, reversible (GLYCLTt2r)
   glyclt [extracellular] + h [extracellular] ⇌ glyclt [cytoplasm] + h [cytoplasm]

3. O2 transport in via diffusion (O2t)
   o2 [extracellular] ⇌ o2 [cytoplasm]

4. L-aspartate transport in via proton symport (ASPt2)
   asp-L [extracellular] + h [extracellular] → asp-L [cytoplasm] + h [cytoplasm]
   Genes: Rfer_3455

5. CO2 transport out via diffusion (CO2t)
   co2 [extracellular] ⇌ co2 [cytoplasm]

6. L-glutamate transport in/out via proton symporter (GLUt6)
   glu-L [extracellular] + h [extracellular] ⇌ glu-L [cytoplasm] + h [cytoplasm]
   Genes: Rfer_3455

7. ammonium transport via diffusion (NH4t)
   nh4 [extracellular] ⇌ nh4 [cytoplasm]
   Genes: Rfer_0473

8. pyruvate reversible transport via proton symport (PYRt2)
   h [extracellular] + pyr [extracellular] ⇌ h [cytoplasm] + pyr [cytoplasm]